Organism: Yersinia pestis bv. Antiqua (strain Antiqua)

Sub-pathway: 2-hydroxy-3-oxobutyl phosphate from D-ribulose 5-phosphate
Step 1 of 1: 3,4-dihydroxy-2-butanone 4-phosphate synthase, gene ribB (YPA_3133), UniProt Q1C377, EC 4.1.99.12
  D-ribulose 5-phosphate = (2S)-2-hydroxy-3-oxobutyl phosphate + formate + H(+) [RHEA:18457]
  Cofactors: Mg(2+), Mn(2+)
  Function: Catalyzes the conversion of D-ribulose 5-phosphate to formate and 3,4-dihydroxy-2-butanone 4-phosphate.
  Evidence for the pathway: by sequence model

Sub-pathway: riboflavin from 2-hydroxy-3-oxobutyl phosphate and 5-amino-6-(D-ribitylamino)uracil
Step 1 of 2: 6,7-dimethyl-8-ribityllumazine synthase, gene ribH (YPA_2676), UniProt Q1C4I4, EC 2.5.1.78
  (2S)-2-hydroxy-3-oxobutyl phosphate + 5-amino-6-(D-ribitylamino)uracil = 6,7-dimethyl-8-(1-D-ribityl)lumazine + phosphate + 2 H2O + H(+) [RHEA:26152]
  Function: Catalyzes the formation of 6,7-dimethyl-8-ribityllumazine by condensation of 5-amino-6-(D-ribitylamino)uracil with 3,4-dihydroxy-2-butanone 4-phosphate. This is the penultimate step in the biosynthesis of riboflavin.
  Evidence for the pathway: by sequence model

Pathway: riboflavin biosynthesis (cofactor biosynthesis) in Yersinia pestis bv. Antiqua (strain Antiqua).
